Organism: Homo sapiens

Steps (the source gives no order):

Step 1. MTPAP polyadenylates mitochondrial mRNA
MTPAP (PAPD1) polymerizes relatively short polyadenylate tails of 40-50 nucleotides onto the 3' ends of mitochondrial mRNAs (Nagaike et al. 2005, Slomovic and Schuster 2008, Bai et al. 2011, Wilson et al. 2014). For comparison, cytosolic mRNAs have polyadenylate tails of about 250 nucleotides (reviewed in Boreikaitė and Passmore 2023). Dimerization of MTPAP is required for its polyadenylation activity (Bai et al. 2011). Knocking down mitochondrial polynucleotide nucleotidyltransferase 1 (PNPT1, PNPase) causes lengthening of the polyadenylate tails, therefore PNPT1 may act as a deadenylase that counteracts MTPAP (Nagaike et al. 2005). In the absence of MTPAP, mRNAs are observed to retain oligoadenylated tails of about 15 adenylate residues (Slomovic and Schuster 2008, Wilson et al. 2014), raising the possibility that mitochondria have an unidentified enzyme that performs oligoadenylation. The N478D mutation in human MTPAP causes respiratory chain defects, spastic ataxia, and optic atrophy (Wilson et al. 2014). Positive regulation of mitochondrial polyadenylation by LPRRC is observed in human mitochondria (Chujo et al. 2012, Wilson et al. 2014) and in mice (Ruzzenente et al. 2012).
Reaction: Mitochondrial mRNA + 40 ATP -> Polyadenylated mitochondrial mRNA + 40 PPi
Location: mitochondrial matrix
Enzyme or catalyst: MTPAP:Mg2+ dimer, poly(A) RNA polymerase activity (EC 2.7.7.19)
Positive regulators: SLIRP:LRPPRC
Where:
  Mitochondrial mRNA = any of MT-ATP6 mRNA, MT-ATP8 mRNA, MT-CO1 mRNA, MT-CO2 mRNA, MT-CO3 mRNA, MT-CYB mRNA, MT-ND1 mRNA, MT-ND2 mRNA, MT-ND3 mRNA, MT-ND4 mRNA, MT-ND4L mRNA, MT-ND5 mRNA, MT-ND6 mRNA
  Polyadenylated mitochondrial mRNA = any of poly(A)-MT-ATP6 mRNA, poly(A)-MT-ATP8 mRNA, poly(A)-MT-CO1 mRNA, poly(A)-MT-CO2 mRNA, poly(A)-MT-CO3 mRNA, poly(A)-MT-CYB mRNA, poly(A)-MT-ND1 mRNA, poly(A)-MT-ND2 mRNA, poly(A)-MT-ND3 mRNA, poly(A)-MT-ND4 mRNA, poly(A)-MT-ND4L mRNA, poly(A)-MT-ND5 mRNA, poly(A)-MT-ND6 mRNA
  poly(A)-MT-ATP6 mRNA: with polyadenosine monophosphate [mitochondrial matrix] at 681
  poly(A)-MT-ATP8 mRNA: with polyadenosine monophosphate [mitochondrial matrix] at 207
  poly(A)-MT-CO1 mRNA: with polyadenosine monophosphate [mitochondrial matrix] at 1542
  poly(A)-MT-CO2 mRNA: with polyadenosine monophosphate [mitochondrial matrix] at 684
  poly(A)-MT-CO3 mRNA: with polyadenosine monophosphate [mitochondrial matrix] at 784
  poly(A)-MT-CYB mRNA: with polyadenosine monophosphate [mitochondrial matrix] at 1141
  poly(A)-MT-ND1 mRNA: with polyadenosine monophosphate [mitochondrial matrix] at 956
  poly(A)-MT-ND2 mRNA: with polyadenosine monophosphate [mitochondrial matrix] at 1042
  poly(A)-MT-ND3 mRNA: with polyadenosine monophosphate [mitochondrial matrix] at 346
  poly(A)-MT-ND4 mRNA: with polyadenosine monophosphate [mitochondrial matrix] at 1378
  poly(A)-MT-ND4L mRNA: with polyadenosine monophosphate [mitochondrial matrix] at 297
  poly(A)-MT-ND5 mRNA: with polyadenosine monophosphate [mitochondrial matrix] at 1812
  poly(A)-MT-ND6 mRNA: with polyadenosine monophosphate [mitochondrial matrix] at 525
  MTPAP:Mg2+ dimer = complex of 2 MTPAP:Mg2+
  MTPAP:Mg2+ = complex of MTPAP, Mg2+
  SLIRP:LRPPRC = complex of SLIRP, LRPPRC
References, PMID: 37001138, 15769737, 25008111, 22045337, 21292163, 18083837
Follows, from another pathway: Mitochondrial RNase P (mtRNase P) cleaves the 5' ends of pre-tRNAs and ELAC2 (RNase Z) cleaves the 3' ends of pre-tRNAs in the H strand transcript; Mitochondrial RNase P (mtRNase P) cleaves the 5' ends of pre-tRNAs and ELAC2 (RNase Z) cleaves the 3' ends of pre-tRNAs in the L strand transcript

Step 2. TRMT61B methylates adenosine-333, adenosine-458, and adenosine-707 of MT-CO3 mRNA
TRMT61B methylates the N1 position in adenosine residues of tRNA (Chujo and Suzuki 2012) and mRNA (Li et al. 2017). TRMT61B methylates adenosine-333, adenosine-458, and adenosine-707 residues of the MT-CO3 mRNA. N1-methyladenosine in mitochondrial mRNA appears to cause ribosome stalling that results in reduced translation (Li et al. 2017). TRMT61B forms large homooligomeric complexes that are presumed to contain homotetramers (Chujo and Suzuki 2012, also PDB 2B25).
Reaction: 3 SAM + MT-CO3 mRNA -> m1A333,458,707-MT-CO3 mRNA + 3 SAH
Location: mitochondrial matrix
Enzyme or catalyst: TRMT61B tetramer, mRNA (adenine-N1-)-methyltransferase activity
Where:
  SAM = S-adenosyl-L-methionine zwitterion
  m1A333,458,707-MT-CO3 mRNA: with N(1)-methyladenosine 5'-monophosphate(1-) residue at 333, N(1)-methyladenosine 5'-monophosphate(1-) residue at 458, N(1)-methyladenosine 5'-monophosphate(1-) residue at 707
  SAH = S-adenosyl-L-homocysteine zwitterion
  TRMT61B tetramer = complex of 4 TRMT61B
References, PMID: 23097428, 29107537
Follows, from another pathway: Mitochondrial RNase P (mtRNase P) cleaves the 5' ends of pre-tRNAs and ELAC2 (RNase Z) cleaves the 3' ends of pre-tRNAs in the H strand transcript

Step 3. TRMT61B methylates adenosine-371 of MT-ND1 mRNA
TRMT61B methylates the N1 position in adenosine residues of tRNA (Chujo and Suzuki 2012) and mRNA (Li et al. 2017). TRMT61B methylates the adenosine-371 residue of the MT-ND1 mRNA. N1-methyladenosine in mitochondrial mRNA appears to cause ribosome stalling that results in reduced translation (Li et al. 2017). TRMT61B forms large homooligomeric complexes that are presumed to contain homotetramers (Chujo and Suzuki 2012, also PDB 2B25).
Reaction: SAM + MT-ND1 mRNA -> m1A371-MT-ND1 mRNA + SAH
Location: mitochondrial matrix
Enzyme or catalyst: TRMT61B tetramer, mRNA (adenine-N1-)-methyltransferase activity
Where:
  m1A371-MT-ND1 mRNA: with N(1)-methyladenosine 5'-monophosphate(1-) residue at 371
References, PMID: 23097428, 29107537
Follows, from another pathway: Mitochondrial RNase P (mtRNase P) cleaves the 5' ends of pre-tRNAs and ELAC2 (RNase Z) cleaves the 3' ends of pre-tRNAs in the H strand transcript

Step 4. TRMT61B methylates adenosine-1472 of MT-CO1 mRNA
TRMT61B methylates the N1 position in adenosine residues of tRNA (Chujo and Suzuki 2012) and mRNA (Li et al. 2017). TRMT61B methylates the adenosine-1472 of the MT-CO1 mRNA. N1-methyladenosine in mitochondrial mRNA appears to cause ribosome stalling that results in reduced translation (Li et al. 2017). TRMT61B forms large homooligomeric complexes that are presumed to contain homotetramers (Chujo and Suzuki 2012, also PDB 2B25).
Reaction: SAM + MT-CO1 mRNA -> m1A1472-MT-CO1 mRNA + SAH
Location: mitochondrial matrix
Enzyme or catalyst: TRMT61B tetramer, mRNA (adenine-N1-)-methyltransferase activity
Where:
  m1A1472-MT-CO1 mRNA: with N(1)-methyladenosine 5'-monophosphate(1-) residue at 1472
References, PMID: 23097428, 29107537
Follows, from another pathway: Mitochondrial RNase P (mtRNase P) cleaves the 5' ends of pre-tRNAs and ELAC2 (RNase Z) cleaves the 3' ends of pre-tRNAs in the H strand transcript

Step 5. RPUSD3,TRUB2 pseudouridylates MT-CO1,MT-CO3 mRNA
The mitochondrial pseudouridylation module is a large protein complex whose subunits include FASTKD2, MTERF3, NGRN, RCC1L (WBSCR16), RPUSD3, RPUSD4, and TRUB2 (Arroyo et al. 2016, Antonicka et al. 2017). Either RPUSD3 or TRUB2 in the module can catalyze the conversion of uridine-390 of MT-CO1 mRNA and uridine-697 of MT-CO3 mRNA to pseudouridine residues (Antonicka et al. 2017, Carlile et al. 2019).
Reaction: MT-CO1 mRNA,MT-CO3 mRNA -> pseudoU390-MT-CO1,pseudoU697-MT-CO3 (RNA)
Location: mitochondrial matrix
Enzyme or catalyst: mitochondrial pseudouridylation module, pseudouridine synthase activity (active unit: RPUSD3,TRUB2) (EC 5.4.99.12)
Where:
  MT-CO1 mRNA,MT-CO3 mRNA = any of MT-CO1 mRNA, MT-CO3 mRNA
  pseudoU390-MT-CO1,pseudoU697-MT-CO3 (RNA) = any of pseudoU390-MT-CO1 mRNA, pseudoU697-MT-CO3 mRNA
  pseudoU390-MT-CO1 mRNA: with pseudouridine 5'-phosphate(1-) residue at 390
  pseudoU697-MT-CO3 mRNA: with pseudouridine 5'-phosphate(1-) residue at 697
  mitochondrial pseudouridylation module = complex of NGRN, RPUSD4, FASTKD2, MTERF3, RCC1L, RPUSD3, TRUB2
References, PMID: 31477916, 27974379
Follows, from another pathway: Mitochondrial RNase P (mtRNase P) cleaves the 5' ends of pre-tRNAs and ELAC2 (RNase Z) cleaves the 3' ends of pre-tRNAs in the H strand transcript

Step 6. TRMT61B methylates adenosine-252 of MT-ND4L mRNA
TRMT61B methylates the N1 position in adenosine residues of tRNA (Chujo and Suzuki 2012) and mRNA (Li et al. 2017). TRMT61B methylates the adenosine-252 residue of the MT-ND4L mRNA. N1-methyladenosine in mitochondrial mRNA appears to cause ribosome stalling that results in reduced translation (Li et al. 2017). TRMT61B forms large homooligomeric complexes that are presumed to contain homotetramers (Chujo and Suzuki 2012, also PDB 2B25).
Reaction: SAM + MT-ND4L mRNA -> m1A252-MT-ND4L mRNA + SAH
Location: mitochondrial matrix
Enzyme or catalyst: TRMT61B tetramer, mRNA (adenine-N1-)-methyltransferase activity
Where:
  m1A252-MT-ND4L mRNA: with N(1)-methyladenosine 5'-monophosphate(1-) residue at 252
References, PMID: 23097428, 29107537
Follows, from another pathway: Mitochondrial RNase P (mtRNase P) cleaves the 5' ends of pre-tRNAs and ELAC2 (RNase Z) cleaves the 3' ends of pre-tRNAs in the H strand transcript

Step 7. TRMT61B methylates adenosine-616 and adenosine-617 of MT-CYB mRNA
TRMT61B methylates the N1 position in adenosine residues of tRNA (Chujo and Suzuki 2012) and mRNA (Li et al. 2017). TRMT61B methylates adenosine-616 and adenosine-617 residues of the MT-CYB mRNA. N1-methyladenosine in mitochondrial mRNA appears to cause ribosome stalling that results in reduced translation (Li et al. 2017). TRMT61B forms large homooligomeric complexes that are presumed to contain homotetramers (Chujo and Suzuki 2012, also PDB 2B25).
Reaction: 2 SAM + MT-CYB mRNA -> m1A616,617-MT-CYB mRNA + 2 SAH
Location: mitochondrial matrix
Enzyme or catalyst: TRMT61B tetramer, mRNA (adenine-N1-)-methyltransferase activity
Where:
  m1A616,617-MT-CYB mRNA: with N(1)-methyladenosine 5'-monophosphate(1-) residue at 616, N(1)-methyladenosine 5'-monophosphate(1-) residue at 617
References, PMID: 23097428, 29107537
Follows, from another pathway: Mitochondrial RNase P (mtRNase P) cleaves the 5' ends of pre-tRNAs and ELAC2 (RNase Z) cleaves the 3' ends of pre-tRNAs in the H strand transcript

Step 8. TRMT61B methylates adenosine-185 of MT-CO2 mRNA
TRMT61B methylates the N1 position in adenosine residues of tRNA (Chujo and Suzuki 2012) and mRNA (Li et al. 2017). TRMT61B methylates the adenosine-185 residue of the MT-CO2 mRNA. N1-methyladenosine in mitochondrial mRNA appears to cause ribosome stalling that results in reduced translation (Li et al. 2017). TRMT61B forms large homooligomeric complexes that are presumed to contain homotetramers (Chujo and Suzuki 2012, also PDB 2B25).
Reaction: SAM + MT-CO2 mRNA -> m1A185-MT-CO2 mRNA + SAH
Location: mitochondrial matrix
Enzyme or catalyst: TRMT61B tetramer, mRNA (adenine-N1-)-methyltransferase activity
Where:
  m1A185-MT-CO2 mRNA: with N(1)-methyladenosine 5'-monophosphate(1-) residue at 185
References, PMID: 23097428, 29107537
Follows, from another pathway: Mitochondrial RNase P (mtRNase P) cleaves the 5' ends of pre-tRNAs and ELAC2 (RNase Z) cleaves the 3' ends of pre-tRNAs in the H strand transcript

Members (24): FASTKD2, LRPPRC, MT-ATP6, MT-ATP8, MT-CO1, MT-CO2, MT-CO3, MT-CYB, MT-ND1, MT-ND2, MT-ND3, MT-ND4, MT-ND4L, MT-ND5, MT-ND6, MTERF3, MTPAP, NGRN, RCC1L, RPUSD3, RPUSD4, SLIRP, TRMT61B, TRUB2

Name of the pathway: Mitochondrial mRNA modification
Reactome R-HSA-9937008; GO: mRNA modification (GO:0016556)

Parent pathway: Metabolism of RNA

Mitochondrial mRNAs contain polyadenylation, pseudouridylation, and N1-adenosine methylation, posttranscriptional modifications that are catalyzed by proteins encoded in the nucleus (reviewed in Chrzanowska-Lightowlers and Lightowlers 2024).
Polyadenylation at the 3' ends of mitochondrial mRNAs is produced by MTPAP (also called PAPD1), a dimeric polyadenylate polymerase located in both the cytosol and the mitochondrial matrix (Nagaike et al. 2005, Slomovic and Schuster 2008, Bai et al. 2011, Wilson et al. 2014, reviewed in Chang and Tong 2012). Like the polyadenylate tails of cytoplasmic mRNAs, the mitochondrial polyadenylate tails appear to stabilize the mRNAs (Nagaike et al. 2005), however, mitochondrial polyadenylate tails (~40-50 adenylate residues) are shorter than those observed in the cytosol (~250 adenylate residues) (reviewed in Boreikaitė and Passmore 2023). MTPAP may also catalyze polyuridylation.
Pseudouridylation in mitochondria is catalyzed by a large protein complex, the mitochondrial pseudouridylation module, that contains the pseudouridine synthases RPUSD3, RPUSD4, and TRUB2 (Arroyo et al. 2016, Antonicka et al. 2017). RPUSD4 pseudouridylates rRNA and tRNA while either RPUSD3 or TRUB2 are capable of pseudouridylating uridine-390 of MT-CO1 mRNA and uridine-697 of MT-CO3 mRNA (Carlile et al. 2019, Antonicka et al. 2017). Depletion of either RPUSD3 or TRUB2 caused a reduction in mitochondrial translation (Antonicka et al. 2017).
In mitochondria, methylation of the N1 position of adenosine residues in mRNAs is catalyzed by the methyltransferase TRMT61B, which methylates adenosine residues in the MT-ND1, MT-CO1, MT-CO2, MT-CO3, MT-ND4L, and MT-CYB mRNAs (Li et al. 2017). N1-methyladenosine in mitochondrial mRNAs causes ribosome stalling and reduced translation (Li et al. 2017).
References, PMID: 37001138, 15769737, 25008111, 31477916, 27667664, 27974379, 21292163, 18083837, 39385590, 22172994